Relations of Homo sapiens KLHL29 in Comparative Toxicogenomics Database, through Pathway Commons
Pathway Commons computed the links between genes from records about chemicals. Many just mean that two genes share a chemical or a treatment in the cited papers.

KLHL29 has its expression controlled by INS [PMID 28628672]; NOG [PMID 27188386].
KLHL29 is affected by 17beta-estradiol [PMID 20660070, 31614463]; 17beta-hydroxy-5alpha-androstan-3-one [PMID 29581250]; 2-palmitoylglycerol [PMID 37199045]; 3-isobutyl-1-methyl-7H-xanthine [PMID 28628672]; 4,4'-sulfonyldiphenol [PMID 31601247]; Aflatoxin B2 alpha [PMID 30157460]; Arsenic [PMID 25304211]; CGP 52608 [PMID 28238834]; aflatoxin B1 [PMID 30157460]; aristolochic acid A [PMID 33212167]; benzo[a]pyrene [PMID 20106945, 27901495, 30157460]; benzo[a]pyrene diol epoxide I [PMID 19150397]; benzo[e]pyrene [PMID 30157460]; bisphenol A [PMID 28628672, 31601247]; cisplatin [PMID 27392435]; cyclosporin A [PMID 20106945]; dexamethasone [PMID 28628672]; dorsomorphin [PMID 27188386]; doxorubicin [PMID 28962528, 29803840]; ethyl methanesulfonate [PMID 23649840]; formaldehyde [PMID 23649840]; indometacin [PMID 28628672]; methapyrilene [PMID 30157460]; methyl methanesulfonate [PMID 23649840]; p-chloromercuribenzoic acid [PMID 26272509, 27188386].
KLHL29 is affected by paracetamol [PMID 29067470]; perfluorooctanoic acid [PMID 36326898]; phenobarbital [PMID 19159669]; progesterone [PMID 20660070]; sodium arsenite [PMID 34032870]; sulforaphane [PMID 30529165, 31838189]; trichostatin A [PMID 24935251]; triclosan [PMID 30510588]; tris(2-butoxyethyl) phosphate [PMID 29024780]; valproic acid [PMID 17963808, 19101580, 23179753, 24383497, 24935251, 25979313 and 4 more].
KLHL29 is in a complex with RORA.